Cross talk dialogue between inflammatory and WBC‐signalling pathways in MPTP‐induced SVZ plasticity is lost with age
Parkinson's disease, aging and adult neurogenesis: Wnt/β‐catenin signalling as the key to unlock the mystery of endogenous brain repair. Bianca Marchetti, et al. Aging Cell. 2020 Mar;19(3):e13101. PMC7059166, F4

Cross talk dialogue between inflammatory and WβC‐signalling pathways in MPTP‐induced SVZ plasticity is lost with age. A simplified scheme summarizing MPTP‐induced neuroinflammation and SVZ plasticity in young and aged mice via modulation of WβC‐signalling (“Wnt on; Wnt off”) is shown. In young mice, during the degeneration phase, hyperactivated M1 microglia contributes to the impairment of SVZ neurogenesis at different levels. By increasing oxidative and nitrosative stress and in synergy with MPTP/MPP+ direct toxicity, microglial‐derived mediators (PHOX‐derived ROS, iNOS‐derived NO, and peroxynitrite) may act as molecular switch for cell signalling pathways critically involved in the physiological control of NSC homeostasis, with harmful consequences for astrocyte and NSC physiology, at least in part through GSK‐3β activation, followed by phosphorylation and consequent degradation of β‐catenin. In young mice, after the acute inflammatory and degenerative phase, a regulatory circuit linking microglial activation and proinflammatory cytokine to Nrf2‐ARE protective pathway in SVZ, provides an efficient self‐adaptive mechanism against inflammatory/neurotoxin‐induced oxidative stress, switching the M1 microglial harmful phenotype, thus mitigating inflammation with a return to pre‐MPTP conditions. By contrast, the aging process, in synergy with MPTP exposure, negatively impacts on astrocytic Nrf2‐driven Hmox1 response within the SVZ niche in vivo. Hence, this process, resulting from an age‐dependent dysregulation of astrocyte‐microglia interactions, contributes to the exacerbated oxidative and inflammatory SVZ status and the decline of astrocyte Wnt‐dependent regulation, finally leading to NSC neurogenic impairment and loss of SVZ plasticity The mutual role of astrocyte–microglial interactions in the plasticity of SVZ response to MPTP is exemplified by the astrocyte's ability to overcome microglial inhibitory effects, also via cross talk with Wnt/β‐catenin signalling. Pharmacological mitigation of inflammation and oxidative stress or GSK‐β antagonism upregulates β‐catenin and successfully rescues NSC proliferation and neuroblast formation, a process associated with striatal DAergic neuroprotection, with further positive modulation of SVZ proliferation via D2 receptor (D2R) activated mechanisms

Candidate Homo sapiens genes, from OCR of the figure and alias matching: WNT1, GSK3B, HMOX1, CTNNB1
Candidate Mus musculus genes, from OCR of the figure and alias matching: Wnt1, Hmox1, Ctnnb1
